bombesin, Tyr(4)-
Homo sapiens, Comparative Toxicogenomics Database, MeSH C035891

Bombesin, Tyr(4)- binds to protein:
- GRPR (PMID 24508213)

Interactions in context:
- [2-(3-(1,3-dicarboxypropyl)ureido)pentanedioic acid binds to Aminocaproic Acid binds to 1-(1,3-carboxypropyl)-4,7-carboxymethyl-1,4,7-triazacyclononane binds to Valerates binds to bombesin (7-14) binds to Copper] inhibits the reaction [bombesin, Tyr(4)- binds to GRPR protein] (PMID 24508213)
